Celiac disease
Key event 2257, AOP-Wiki

Level of organisation: Individual
Component: process Celiac disease (HP:0002608), object intestinal epithelial cell (CL:0002563), action pathological
Upstream events: Intestinal barrier, disruption
Taxa (evidence): human
Life stages: All life stages
Sex: Unspecific

Part of:
- Gluten-driven immune activation leading to celiac disease in genetically predisposed individuals (AOP 524, as adverse outcome)

How it works:
The disease is characterized by an inappropriate immune response leading to changes in the gut (crypt hyperplasia and villous atrophy), stomachache, malabsorption (accompanied by impaired growth in young children), diarrhea, and tiredness. Interestingly, extraintestinal symptoms represent a substantial proportion of the clinical manifestations of the disease (dermatitis herpetiformis, arthritis, neurological symptoms, anemia…) (Dieterich et al., 1998; Lindfors et al., 2019).

How it is measured or detected:
The basis for the diagnosis of celiac disease is a combination of serology testing and the determination of small intestinal mucosal morphology forms (e.g. endoscopy and biopsy). The most common serological tests various serological tests are EmAs (antibodies specific for TG2 in the endomysium, which is a form of perivascular connective tissue) and TG2-Ab assays (ELISA), reaching a sensitivity of 98.1% and a specificity of 94.7% in patients with biopsy-confirmed cases (Dieterich et al., 1997; Dieterich et al., 1998).
Importantly, some patients are IgA deficient and around 10% of patients are seronegative. Although for these cases the gold standard is the biopsy, other tests are:
- For patients IgA deficient, EMAs and TG2 assay with IgG, considering that IgG may be elevated due to other autoimmune diseases, and the predictive value is lower (Dieterich et al., 1998)
- HLA typing is useful as the disease is unlikely when individuals do not carry HLA-DQ2 or HLA-DQ8 (Lindfors et al., 2019).
- Detection of intestinal TG2-targeted celiac IgA isotype autoantibody deposits in intestinal mucosal tissue samples is helpful but requires frozen biopsy samples.
- Detection of T cells. A 3-day gluten challenge induces the mobilization of memory T cells reactive against gliadin, which can be detected by IFNγ enzyme-linked immunospot (ELISPOT) assay. Otherwise, T cells can be detected with HLA-DQ–gluten tetramers by flow cytometry.

Taxonomic applicability:
Homo sapiens. Although irish setters have shown increased intestinal permeability, partial villous atrophy and intraepithelial infiltration with lymphocytes in connection with gluten in the diet. However, this disease is paroxysmal gluten-sensitive dyskinesia (PGSD) and it is connected primarily with the nervous system, not the small intestine. There is no serological test for PGSD (Lowrie et al., 2018).

References:
- Dieterich W, Ehnis T, Bauer M, Donner P, Volta U, Riecken EO, Schuppan D. (1997). Identification of tissue transglutaminase as the autoantigen of celiac disease. Nat Med. 3:797-801.
- Dieterich W, Laag E, Schöpper H, Volta U, Ferguson A, Gillett H, Riecken EO, Schuppan D. (1998). Autoantibodies to tissue transglutaminase as predictors of celiac disease. Gastroenterology. 115:1317-1321.
- Meresse B, Chen Z, Ciszewski C, Tretiakova M, Bhagat G, Krausz TN, Raulet DH, Lanier LL, Groh V, Spies T, Ebert EC, Green PH, Jabri B. (2004). Coordinated induction by IL15 of a TCR-independent NKG2D signaling pathway converts CTL into lymphokine-activated killer cells in celiac disease. Immunity. 21:357-366.
- Lindfors K., Ciacci C., Kurppa K., Lundin K. E. A., Makharia G. K., Mearin M. L., Murray J. A., Verdu E. F., Kaukinen K. (2019). Coeliac disease. Nature Reviews Disease Primers, 5(1), Article 3. https://doi.org/10.1038/s41572-018-0054-z
- Lowrie M, Garden OA, Hadjivassiliou M, Sanders DS, Powell R, L Garosi L. (2018). Characterization of Paroxysmal Gluten‐Sensitive Dyskinesia in Border Terriers Using Serological Markers. J Vet Intern Med. Feb 9;32(2):775–781. doi: 10.1111/jvim.15038